Pathway figure: Microbiota impact on the epigenetic regulation of colorectal cancer
Paper: Microbiota impact on the epigenetic regulation of colorectal cancer. Tao Yang, et al. Trends Mol Med. ;19(12):10.1016/j.molmed.2013.08.005. PMC3851951, F4
Possible Homo sapiens genes, matched automatically to the figure's text: LTA, CD4, TIMP3, RUNX3
Possible Mus musculus genes, matched automatically to the figure's text: Lta, Cd4, Timp3, Runx3

Caption: Either component proteins or metabolic products from LTA-deficient L. acidophilus are potential antigens that can be recognized by dendritic cells. Presentation of antigen to recipient CD4+ T cells induced the genesis of a population of Tregs that could further differentiate into Th17 or Th1 cells, depending on the microenvironment. Meanwhile, several signaling pathways were triggered in dendritic cells by the recognition of antigens. The MAPK-Erk1/2 pathway was shown to be crucial for the expression of the anti-inflammatory cytokine IL-10, and tumor suppressors, such as RUNX3 and TIMP3, were also upregulated by the treatment of LTA-deficient L. acidophilus both in vitro and in vivo. RNAP II, RNA Polymerase II; TIC, Transcription Initiation Complex.
